Triarachidonin
Mus musculus, Comparative Toxicogenomics Database, MeSH C055297

Triarachidonin results in decreased expression of mRNA:
- Scd1 (PMID 8729090)

Interactions in context:
- Clofibrate inhibits the reaction [Triarachidonin results in decreased expression of SCD1 mRNA] (PMID 8790349)
